IFN alpha signaling pathway(JAK1 TYK2 STAT3) ( IFN alpha signaling(JAK1 TYK2 STAT1 STAT2 STAT3) )
Source: INOH, through Pathway Commons. Organism: Homo sapiens.
Genes (18): IFNA1, IFNA10, IFNA13, IFNA14, IFNA16, IFNA17, IFNA2, IFNA21, IFNA4, IFNA5, IFNA6, IFNA7, IFNA8, IFNAR1, IFNAR2, JAK1, STAT3, TYK2
These relations were computed from reaction records, so a cited paper may support only one of the underlying steps. Where INOH names a whole class, such as kinases, every member is listed, tested or not.

Network:
JAK1 changes the state of IFNAR1 [PMID 7526154, 8605876, 9287210, 12040185, 15541651, 15561601]; STAT3 [PMID 7510216, 7512451, 7521688, 7528668, 7537214, 7544001 and 67 more].
TYK2 changes the state of IFNAR1 [PMID 7526154, 8605876, 9121453, 9287210, 12040185, 12220192 and 4 more]; STAT3 [PMID 7510216, 7512451, 7521688, 7722452, 8140422, 8626374 and 50 more].
JAK1 controls phosphorylation of IFNAR1, IFNAR2 [PMID 9287210, 12040185, 15541651, 15561601]; STAT3 [PMID 7528668, 7537214, 7544001, 7568001, 7678052, 7719937 and 27 more].
TYK2 controls phosphorylation of IFNAR1 [PMID 8605876, 9121453, 9287210, 12040185, 12220192, 15541651 and 3 more]; IFNAR2 [PMID 9287210, 12040185, 15541651, 15561601]; STAT3 [PMID 7722452, 8782827, 9038232, 9153303, 10201984, 10433356 and 22 more].
Found in complexes with one another: IFNA1, IFNAR1, IFNAR2, JAK1, TYK2 [PMID 10049744, 10433356, 10493588, 10851054, 12039028, 12040185 and 11 more].
Found in complexes with one another: IFNA10, IFNAR1, IFNAR2, JAK1, TYK2 [PMID 12040185, 14681455, 15561601, 23046138, 30936491].
Found in complexes with one another: IFNA13, IFNAR1, IFNAR2, JAK1, TYK2 [PMID 12040185, 14681455, 15561601, 23046138, 30936491].
Found in complexes with one another: IFNA14, IFNAR1, IFNAR2, JAK1, TYK2 [PMID 12040185, 14681455, 15561601, 23046138, 30936491].
Found in complexes with one another: IFNA16, IFNAR1, IFNAR2, JAK1, TYK2 [PMID 12040185, 14681455, 15561601, 23046138, 30936491].
Found in complexes with one another: IFNA17, IFNAR1, IFNAR2, JAK1, TYK2 [PMID 12040185, 14681455, 15561601, 23046138, 30936491].
Found in complexes with one another: IFNA2, IFNAR1, IFNAR2, JAK1, TYK2 [PMID 12040185, 14681455, 15561601, 21854986, 23046138, 30936491].
Found in complexes with one another: IFNA21, IFNAR1, IFNAR2, JAK1, TYK2 [PMID 12040185, 14681455, 15561601, 23046138, 30936491].
Found in complexes with one another: IFNA4, IFNAR1, IFNAR2, JAK1, TYK2 [PMID 12040185, 14681455, 15561601, 23046138, 30936491].
Found in complexes with one another: IFNA5, IFNAR1, IFNAR2, JAK1, TYK2 [PMID 12040185, 14681455, 15561601, 23046138, 30936491].
Found in complexes with one another: IFNA6, IFNAR1, IFNAR2, JAK1, TYK2 [PMID 12040185, 14681455, 15561601, 23046138, 30936491].
Found in complexes with one another: IFNA7, IFNAR1, IFNAR2, JAK1, TYK2 [PMID 12040185, 14681455, 15561601, 23046138, 30936491].
Found in complexes with one another: IFNA8, IFNAR1, IFNAR2, JAK1, TYK2 [PMID 12040185, 14681455, 15561601, 23046138, 30936491].
Found in complexes with one another: IFNAR1, IFNAR2, JAK1, STAT3, TYK2 [PMID 10433356, 10857556, 12039028, 12040185, 15561601, 18238793].